Participants:
- 2-phenylethanol: CHEBI:49000; formula C8H10O, charge 0; SMILES OCCc1ccccc1
- acetyl-CoA [acetyl-CoA(4−)]: CHEBI:57288; formula C23H34N7O17P3S, charge -4; SMILES CC(=O)SCCNC(=O)CCNC(=O)[C@H](O)C(C)(C)COP(=O)([O-])OP(=O)([O-])OC[C@H]1O[C@@H](n2cnc3c(N)ncnc32)[C@H](O)[C@@H]1OP(=O)([O-])[O-]
- phenethyl acetate: CHEBI:31988; formula C10H12O2, charge 0; SMILES CC(=O)OCCc1ccccc1
- CoA [coenzyme A(4−)]: CHEBI:57287; formula C21H32N7O16P3S, charge -4; SMILES CC(C)(COP(=O)([O-])OP(=O)([O-])OC[C@H]1O[C@@H](n2cnc3c(N)ncnc32)[C@H](O)[C@@H]1OP(=O)([O-])[O-])[C@@H](O)C(=O)NCCC(=O)NCCS
Reaction SMILES (left to right): OCCC1=CC=CC=C1.CC(=O)SCCNC(=O)CCNC(=O)[C@H](O)C(C)(C)COP(=O)([O-])OP(=O)([O-])OC[C@H]1O[C@@H](N2C=NC3=C2N=CN=C3N)[C@H](O)[C@@H]1OP(=O)([O-])[O-]>>CC(=O)OCCC1=CC=CC=C1.CC(C)(COP(=O)([O-])OP(=O)([O-])OC[C@H]1O[C@@H](N2C=NC3=C2N=CN=C3N)[C@H](O)[C@@H]1OP(=O)([O-])[O-])[C@@H](O)C(=O)NCCC(=O)NCCS
Status: approved, chemically balanced.

Literature: PMID:15286288

These participants make up RHEA:64836: 2-phenylethanol + acetyl-CoA = phenethyl acetate + CoA
